Automatic matches of the figure's words to Homo sapiens gene names (unchecked): FASN, FGF21, ROCK1
Automatic matches of the figure's words to Mus musculus gene names (unchecked): Fasn, Fgf21, Rock1

Caption: AMPK - centered molecular pathways of aerobic exercise - mediated fatty acid metabolism regulation. There are three interconnected cascades (a, b, c) activated by aerobic exercise. In cascade (a), exercise - induced cAMP elevation activates protein kinase A to phosphorylate CREB and phosphorylated CREB drives Cdo1 expression and together with Camkk2 activates AMPK to promote fatty acid flux toward utilization. In cascade (b), the AMP/ATP ratio increase from exercise directly activates AMPK which then phosphorylates ACC to reduce malonyl - CoA and relieve CPT1 inhibition, boost mitochondrial β - oxidation of fatty acids and mitigate insulin resistance. And in cascade (c), the AMP/ATP rise activates AMPK to suppress the SREBP1c - SCAP complex, decrease SREBP1c - mediated Scd1 expression and curb fatty acid synthesis
Paper: Unlocking the benefits of aerobic exercise for MAFLD: a comprehensive mechanistic analysis. Wenting Zhang, et al. J Transl Med. 2026;24(NA). PMC12802310, F3
Pathway figure: AMPK - centered molecular pathways of aerobic exercise - mediated fatty acid metabolism regulation
